MNXR152209: murein L,D-carboxypeptidase (murein4p3p) (periplasm)

Reaction: D-alanine (MNXM1105731) + peptidoglycan dimer with tripeptide stems (meso-diaminopimelate containing) (MNXM151683) = peptidoglycan dimer with tetrapeptide and tripepetide stems (meso diaminopimelate containing) (MNXM151682) + H2O (WATER)
Mass and charge balanced.
Compounds:
- D-alanine (MNXM1105731; chebi:57416), C3H7NO2, charge 0, SMILES C[C@@H]([NH3+])C(=O)[O-]
- peptidoglycan dimer with tripeptide stems (meso-diaminopimelate containing) (MNXM151683; metacycM:CPD0-2272), C68H106N12O39, charge -4, SMILES CC(=O)N[C@@H]1[C@@H](O[C@H](C)C(=O)N[C@@H](C)C(=O)N[C@H](CCC(=O)N[C@@H](CCC[C@@H]([NH3+])C(=O)[O-])C(=O)[O-])C(=O)[O-])[C@H](O[C@@H]2O[C@H](CO)[C@@H](OC3O[C@H](CO)[C@@H](O[C@@H]4O[C@H](CO)[C@@H](O)[C@H](O)[C@H]4NC(C)=O)[C@H](O[C@H](C)C(=O)N[C@@H](C)C(=O)N[C@H](CCC(=O)N[C@@H](CCC[C@@H]([NH3+])C(=O)[O-])C(=O)[O-])C(=O)[O-])[C@H]3NC(C)=O)[C@H](O)[C@H]2NC(C)=O)[C@@H](CO)O[C@@H]1O
- peptidoglycan dimer with tetrapeptide and tripepetide stems (meso diaminopimelate containing) (MNXM151682; metacycM:CPD0-2274), C71H111N13O40, charge -4, SMILES CC(=O)N[C@@H]1[C@@H](O[C@H](C)C(=O)N[C@@H](C)C(=O)N[C@H](CCC(=O)N[C@@H](CCC[C@@H]([NH3+])C(=O)[O-])C(=O)N[C@H](C)C(=O)[O-])C(=O)[O-])[C@H](O[C@@H]2O[C@H](CO)[C@@H](OC3O[C@H](CO)[C@@H](O[C@@H]4O[C@H](CO)[C@@H](O)[C@H](O)[C@H]4NC(C)=O)[C@H](O[C@H](C)C(=O)N[C@@H](C)C(=O)N[C@H](CCC(=O)N[C@@H](CCC[C@@H]([NH3+])C(=O)[O-])C(=O)[O-])C(=O)[O-])[C@H]3NC(C)=O)[C@H](O)[C@H]2NC(C)=O)[C@@H](CO)O[C@@H]1O
- H2O (WATER; mnx:WATER), H2O, charge 0, SMILES [H]O[H]
EC numbers: 3.4.17.13 (muramoyltetrapeptide carboxypeptidase)

The same reaction in each source database:
- ModelSEED rxn08929 (murein L,D-carboxypeptidase (murein4p3p) (periplasm); MLDCP2Bpp; murein L,D-carboxypeptidase (murein4p3p)): H2O + two linked disacharide tetrapeptide and tripeptide murein units (uncrosslinked, middle of chain) = D-Alanine + two linked disacharide tripeptide murein units (uncrosslinked, middle of chain)
